Left side:
- dehydrosecodine [dehydrosecodine(1+)]: CHEBI:146237; formula C21H25N2O2, charge 1; SMILES C=C(C(=O)OC)c1[nH]c2ccccc2c1CC[NH+]1C=C(CC)C=CC1
Right side:
- (-)-16-carbomethoxycleaviminium [(−)-16-carbomethoxycleaviminium]: CHEBI:231852; formula C21H25N2O2, charge 1; SMILES CCC1=C[C@@H]2C[C@@H](C(=O)OC)c3[nH]c4ccccc4c3CC[N+](=C1)C2
Reaction SMILES (left to right): C=C(C(=O)OC)C1=C(CC[NH+]2C=C(CC)C=CC2)C2=C(C=CC=C2)N1>>[H][C@@]12C=C(CC)C=[N+](CC/C3=C(/NC4=C3C=CC=C4)[C@H](C(=O)OC)C1)C2
Status: approved, chemically balanced.

Enzymes curated in Swiss-Prot (1 proteins, 1 organisms):
- Tabernanthe iboga (Iboga): CorS, Coronaridine synthase (A0A5B8X6B5; physiological direction left-to-right; experimental; PMID:31364847)

Literature: PMID:32066966, PMID:38319969

These participants make up RHEA:81315: dehydrosecodine = (-)-16-carbomethoxycleaviminium
